MNXR166796: reaction in the MetaNetX namespace

Reaction: a 1-acyl-sn-glycero-3-phosphocholine + a 1,2-diacyl-sn-glycerol = a 1,2-diacyl-sn-glycero-3-phosphocholine + a 1-acyl-sn-glycerol
Not balanced or not checked.
Compounds:
- a 1-acyl-sn-glycero-3-phosphocholine (MNXM1108002; chebi:58168), C9H19NO7P*, charge 0, SMILES [*]C(=O)OC[C@@H](O)COP(=O)([O-])OCC[N+](C)(C)C
- a 1,2-diacyl-sn-glycerol (MNXM1108364; chebi:17815), C5H6O5*2, charge 0, SMILES [*]C(=O)OC[C@H](CO)OC([*])=O
- a 1,2-diacyl-sn-glycero-3-phosphocholine (MNXM1364390; chebi:57643), C10H18NO8P*2, charge 0, SMILES [*]C(=O)OC[C@H](COP(=O)([O-])OCC[N+](C)(C)C)OC([*])=O
- a 1-acyl-sn-glycerol (MNXM733606; chebi:64683), C4H7O4*, charge 0, SMILES [*]C(=O)OC[C@@H](O)CO

The same reaction in each source database:
- Rhea 32859: a 1-acyl-sn-glycerol + a 1,2-diacyl-sn-glycero-3-phosphocholine = a 1-acyl-sn-glycero-3-phosphocholine + a 1,2-diacyl-sn-glycerol
